1 reaction in ModelSEED biochemistry, ordered through shared intermediates.

1. rxn01009 | UDP-D-glucuronate carboxy-lyase (UDP-D-apiose-forming) | H+ + UDPglucuronate <=> CO2 + UDP-apiose | EC 4.1.1.-

These steps belong to the MetaCyc pathway UDP-D-apiose biosynthesis (from UDP-D-glucuronate).
Classes: UDP-sugar Biosynthesis; Interconversions; Sugar Nucleotide Biosynthesis; Activation/Inactivation/Interconversion; Sugar Biosynthesis; Carbohydrate Biosynthesis
Contained in: UDP-sugars interconversion